Reaction class: C1y-C8y:*-*:C1z+C2y+O1a-C8y+C8y+O1a; C1z-C8y:C6a-*:C1y+C2x+O1a-C8y+C8x+O1a
KEGG reaction class RC01326 (atom-type changes at the reaction centre, the different atoms and the matched atoms)

[Substrate-product pairs]
  2,3-Dihydroxytoluene / 1,6-Dihydroxy-5-methylcyclohexa-2,4-dienecarboxylate
  3-Fluorocatechol / 3-Fluorocyclohexadiene-cis,cis-1,2-diol-1-carboxylate

[Reactions]
  1,6-Dihydroxy-5-methylcyclohexa-2,4-dienecarboxylate + NAD+ <=> 2,3-Dihydroxytoluene + CO2 + NADH + H+ (R05309)
  3-Fluorocyclohexadiene-cis,cis-1,2-diol-1-carboxylate + NAD+ <=> 3-Fluorocatechol + NADH + CO2 + H+ (R08111)

[Pathways]
  Fluorobenzoate degradation (rn00364)
  Xylene degradation (rn00622)
  Metabolic pathways (rn01100)
  Microbial metabolism in diverse environments (rn01120)
  Degradation of aromatic compounds (rn01220)

[Orthologs]
  dihydroxycyclohexadiene carboxylate dehydrogenase [EC:1.3.1.25 1.3.1.-] (K05783)
